Reactions and enzymes of one metabolic pathway
1. chorismate = 4-hydroxybenzoate + pyruvate
   enzyme: chorismate lyase (EC 4.1.3.40) [Escherichia coli K-12 ubiC]
   note: UbiC; natural substrates
   ids: KEGG R01302; MetaCyc CHORPYRLY-RXN; SABIO-RK 1517; BRENDA BR48792
2. 2,4-dibromophenol + 3,5-dibromocatechol + dioxygen + reduced ferredoxin [iron-sulfur] cluster + H+ = 2,4-dibromo-6-(2,4-dibromo-6-hydroxyphenoxy)phenol + H2O + oxidized ferredoxin [iron-sulfur] cluster
   enzyme:  (EC 1.14.19.M18)
   note: natural substrates, generic, protein
   ids: MetaCyc RXN-19119
3. 2,4-dibromophenol + 3,5-dibromocatechol + dioxygen + reduced ferredoxin [iron-sulfur] cluster + H+ = 6,6'-oxybis(2,4-dibromophenol) + H2O + oxidized ferredoxin [iron-sulfur] cluster
   enzyme:  (EC 1.14.19.M18)
   note: natural substrates, generic, protein
   ids: MetaCyc RXN-19120
4. 4-hydroxybenzoate + NADPH + H+ + O2 = 3,4-dihydroxybenzoate + NADP+ + H2O
   enzyme: 4-hydroxybenzoate 3-monooxygenase (EC 1.14.13.2); 4-hydroxybenzoate 3-monooxygenase [NAD(P)H] (EC 1.14.13.33)
   note: NADH (ec 1.14.13.33, see R1296); natural substrates
   ids: KEGG R01298; MetaCyc 1.14.13.33-RXN,4-HYDROXYBENZOATE-3-MONOOXYGENASE-RXN; BRENDA BR36759
5. 2,4-dibromo-6-(2,4-dibromo-6-hydroxyphenoxy)phenol = spongiadioxin C + bromide + H+
   enzyme: no enzyme assigned
   note: natural substrates
   ids: MetaCyc RXN-19111
6. 3,4-dihydroxybenzoate + NADPH + bromide + O2 + H+ = 3-bromo-4,5-dihydroxybenzoate + NADP+ + 2 H2O
   enzyme: 4-hydroxybenzoate brominase (decarboxylating) (EC 1.14.19.55); no enzyme assigned
   note: natural substrates
   ids: MetaCyc RXN-19112; BRENDA BR52355
7. 3-bromo-4,5-dihydroxybenzoate + NADPH + bromide + O2 + H+ = 3,5-dibromobenzene-1,2-diol + NADP+ + CO2 + 2 H2O
   enzyme: no enzyme assigned; 4-hydroxybenzoate brominase (decarboxylating) (EC 1.14.19.55)
   note: natural substrates
   ids: MetaCyc RXN-19113; BRENDA BR52356
Gene names in square brackets are Swiss-Prot proteins with that EC number.

Pathway: spongiadioxin C biosynthesis (MetaCyc pathway; reactions matched in BKMS-react)